Pathway: L-valine biosynthesis
Organism: Mycobacterium bovis (strain ATCC BAA-935 / AF2122/97)

Class: Amino-acid biosynthesis

Sub-pathway: L-valine from pyruvate
Step 1 of 4: Acetolactate synthase, gene ilvB (BQ2027_MB3028C), UniProt P0A623, EC 2.2.1.6
  2 pyruvate + H(+) = (2S)-2-acetolactate + CO2 [RHEA:25249]
  Cofactors: Mg(2+), thiamine diphosphate
Step 1 of 4: Probable acetolactate synthase, gene ilvG (BQ2027_MB1851), UniProt P66947, EC 2.2.1.6
  2 pyruvate + H(+) = (2S)-2-acetolactate + CO2 [RHEA:25249]
  Cofactors: Mg(2+), thiamine diphosphate
Step 1 of 4: Acetolactate synthase small subunit, gene ilvH (BQ2027_MB3027C), UniProt P65162, EC 2.2.1.6
  2 pyruvate + H(+) = (2S)-2-acetolactate + CO2 [RHEA:25249]
Step 2 of 4: Ketol-acid reductoisomerase (NADP(+)), gene ilvC (BQ2027_MB3026C), UniProt P65150, EC 1.1.1.86
  (2R)-2,3-dihydroxy-3-methylbutanoate + NADP(+) = (2S)-2-acetolactate + NADPH + H(+) [RHEA:22068]
  (2R,3R)-2,3-dihydroxy-3-methylpentanoate + NADP(+) = (S)-2-ethyl-2-hydroxy-3-oxobutanoate + NADPH + H(+) [RHEA:13493]
  Cofactors: Mg(2+)
  Function: Involved in the biosynthesis of branched-chain amino acids (BCAA). Catalyzes an alkyl-migration followed by a ketol-acid reduction of (S)-2-acetolactate (S2AL) to yield (R)-2,3-dihydroxy-isovalerate. In the isomerase reaction, S2AL is rearranged via a Mg-dependent methyl migration to produce 3-hydroxy-3-methyl-2-ketobutyrate (HMKB). In the reductase reaction, this 2-ketoacid undergoes a metal-dependent reduction by NADPH to yield (R)-2,3-dihydroxy-isovalerate.
  Evidence for the pathway: by sequence model
Step 3 of 4: Dihydroxy-acid dehydratase, gene ilvD (BQ2027_MB0195C), UniProt P65155, EC 4.2.1.9
  (2R)-2,3-dihydroxy-3-methylbutanoate => 3-methyl-2-oxobutanoate + H2O [RHEA:24809]
  (2R,3R)-2,3-dihydroxy-3-methylpentanoate => (S)-3-methyl-2-oxopentanoate + H2O [RHEA:27694]
  Cofactors: [2Fe-2S] cluster, Mg(2+)
  Evidence for the pathway: by sequence model
